Text mining of the figure suggests these Homo sapiens genes: NTRK2, MAPK3, MAPK1, PIK3CA, PIK3CB, PIK3CD, PIK3CG, PIK3R3, PIK3R4, PIK3R5, PIK3R6, PIK3R1, PIK3R2, AKT1, AKT2, AKT3, NGFR

Caption: The underlying mechanism through which BDNF confers neuroprotective effects. (a) Production and secretion of brain-derived neurotrophic factor (BDNF). BDNF is synthesized and secreted by cells in the neuropil layer and the inner nuclear layer of the retina. A significant portion of BDNF is transported retrogradely from neural cells in the brain to the retina. BDNF exerts its effects by directly binding to the tropomyosin receptor kinase B (TrkB) expressed in retinal ganglion cells (RGCs) and/or indirectly binding to TrkB expressed in Müller glial cells, thereby facilitating the survival of neuronal cells. In glaucoma, elevated intraocular pressure impedes the retrograde transport of BDNF from the brain, resulting in damage to RGCs. (b) BDNF can be activated in two distinct forms: the prodomain of BDNF (pro-neurotrophin isoform of BDNF, pro-BDNF) and the mature isoform of BDNF (mBDNF), these forms primarily exert their functions through distinct signaling pathways. ProBDNF interacts with p75NTR and the transport protein sortilin to form a proBDNF/p75NTR/sortilin binding complex, which subsequently induces neuronal cell apoptosis. In contrast, proBDNF is processed into its mature form, mBDNF, which exhibits a high affinity for TrkB. This interaction triggers autophosphorylation and dimerization of TrkB, thereby activating downstream signaling pathways that are crucial for neuronal survival and plasticity. BDNF brain-derived neurotrophic factor, TrkB tropomyosin receptor kinase B, RGCs retinal ganglion cells, p75NTR p75 neurotrophin receptor
Paper: The role of RGC degeneration in the pathogenesis of glaucoma. Zhibo Si, et al. Int J Biol Sci. 2025;21(1). PMC11667808, F3
Pathway figure: Underlying mechanism through which BDNF confers neuroprotective effects
